Kahalalide F
KEGG compound C16876

## Properties
* Formula: C75H124N14O16
* Exact mass: 1476.9320
* Mol weight: 1477.87

## Cross-references
* CAS: 149204-42-2
* PubChem: 135626068
* KNApSAcK: C00044842 C00047943
